LMNB2 (Homo sapiens): relations recorded in PhosphoSitePlus

LMNB2 has its phosphorylation controlled by CDK2 [PMID 16964243, 18220336, 18669648, 18691976, 18847512, 19276368 and 38 more].